dTDP-D-glucose 4,6-dehydratase (gene TGDS, UniProt A6QLW2, BMDBP00437)

Organism: Bos taurus
Type: enzyme
EC: 4.2.1.76
General function: Cell wall/membrane/envelope biogenesis

Reactions
Guanosine diphosphate mannose => GDP-4-Dehydro-6-deoxy-D-mannose + Water
Uridine diphosphate glucuronic acid => UDP-D-Xylose + Carbon dioxide

Pathways
Fructose and Mannose Degradation (SMP0087197); Nucleotide Sugars Metabolism (SMP0087205)

Associated metabolites
dTDP; dTDP-D-glucose